small nucleolar RNA SNORD99
KEGG ortholog K27120
Symbol: SNORD99

[Genes in model organisms]
- Homo sapiens (human): SNORD99
- Mus musculus (house mouse): Snord99
- Rattus norvegicus (rat): Snord99
